Category: Keratins, type II
Organism: Homo sapiens
Source: HGNC, mainclass

Members (26):
- KRT1, KRT2, KRT3, KRT4, KRT5, KRT6A, KRT6B, KRT6C, KRT7, KRT71, KRT72, KRT73, KRT74, KRT75, KRT76, KRT77, KRT78, KRT79, KRT8, KRT80, KRT81, KRT82, KRT83, KRT84, KRT85, KRT86